Live Cell Imaging of Nuclear Actin Filaments and Heterochromatic Repair foci in Drosophila and Mouse Cells
Live Cell Imaging of Nuclear Actin Filaments and Heterochromatic Repair foci in Drosophila and Mouse Cells. Colby See, et al. Methods Mol Biol. ;2153:459-482. PMC8302073, F1

Model describing the heterochromatin repair pathway in Drosophila and mouse cells. In Drosophila cells, DSBs are promptly recognized inside the heterochromatin domain, leading to resection by Mre11, CtIP, Exo1, Blm, and Dna2, and to activation of checkpoint kinases (particularly ATR) []. Resection and checkpoint activation promote heterochromatin expansion []. Smc5/6 (specifically its SUMO-E3 ligase subunits Nse2/ Qjt and Nse2/Cerv) and the SUMO-E3 ligase dPIAS, induce the block to HR progression and relocalization []. Myo1A, Myo1B and MyoV nuclear myosins and Arp2/3 actin nucleator are recruited to heterochromatic DSBs via HP1a and the MRN complex (Mre11-Rad50-Nse2) []. Scar or Wash-dependent Arp2/3 activation promotes nuclear actin filament assembly at repair sites [], with polymerization largely occurring at the periphery of the heterochromatin domain []. Unc45 recruitment by Smc5/6 activates nuclear myosins that ‘walk’ along the filaments and interact with Smc5/6, enabling directed motion of repair sites to the nuclear periphery [, , ]. STUbL/RENi protein complexes are associated with the nuclear periphery to promote DSB anchoring and repair progression [], likely via STUbL-dependent ubiquitination of SUMOylated targets and activation or degradation through the proteasome. HR progresses with Rad51 recruitment and strand invasion using the homologous chromosome or the sister chromatid [, ]. Similarly, in mouse G2 cells, heterochromatin expands in response to damage [, ], and Rad51 is recruited after relocalization of repair sites to outside the chromocenters [, , ]. Relocalization requires resection, Smc5/6, Arp2/3, actin polymerization, and myosins’ ability to walk along actin filaments [, ]. INMPs: Inner Nuclear Membrane Proteins

Possible Drosophila melanogaster genes, matched automatically to the figure's text: dsb, SMC5, qjt, cerv, Blm, Arp3, Arp2, spag4, koi, SCAR, wash, unc-45, Me, Sumo
Possible Homo sapiens genes, matched automatically to the figure's text: SMC6, SMC5, ATM, EXO1, BLM, SPAG4, RAD51
Possible Mus musculus genes, matched automatically to the figure's text: Smc6, Smc5, Atm, Exo1, Blm, Spag4, Rad51
